Caption: Peroxiredoxin pathway of H2O2metabolism. (Modified from Ref. . Reprinted by permission from Macmillan Publishers Ltd: Nature Chemical Biology, M.C. Sobotta, W. Liou, S. Stöcker, D. Talwar, M. Oehler, T. Ruppert, A.N.D. Scharf, T.P. Dick, Peroxiredoxin-2 and STAT3 form a redox relay for H2O2 signaling, Nature Chemical Biology 11(1) (2015) 64–70, copyright 2015.).
Paper: Teaching the basics of reactive oxygen species and their relevance to cancer biology: Mitochondrial reactive oxygen species detection, redox signaling, and targeted therapies. Balaraman Kalyanaraman, et al. Redox Biol. 2018 May;15:347-362. PMC5756055, F11
Pathway figure: Peroxiredoxin pathway of H2O2metabolism
